N-caproylsphingosine
Rattus norvegicus, Comparative Toxicogenomics Database, MeSH C101954

N-caproylsphingosine results in increased expression of mRNA:
- Sod2 (PMID 10428046)

N-caproylsphingosine results in increased expression of protein:
- Sod2 (PMID 10428046)
